Thermodynamics of the reactions of aspartate transaminase (EC 2.6.2.1), NIST TECRDB

L-aspartate(aq) + 2-oxoglutarate(aq) = oxaloacetate(aq) + L-glutamate(aq)
  Kishore N.; Tewari Y. B.; Goldberg R. N.; J. Chem. Thermodyn.; 30 1373 (1998). Method: HPLC. Buffer: phosphate.
  - K' 0.133, T 283.15 K, pH 7, rating A
  - K' 0.133, T 292.65 K, pH 7.07, rating A
  - K' 0.143, T 298.15 K, pH 7.13, rating A
  - K' 0.145, T 303.15 K, pH 6.94, rating A
  - K' 0.144, T 288.15 K, pH 7.12, rating A